Organism: Homo sapiens
Category: Metabolite Pathway / Drug Action

Description
Isoniazid is an antibiotic used to treat the mycobacterial infection tuberculosis. After oral ingestion it begins its mechanism of action as a prodrug. It needs to be activated by the bacterial catalase KatG. Once it is activated it initiates its antibiotic properties by inhibiting the synthesis of mycolic acids, an essential component of the mycobacterial cell wall, through the formation of an INH-NAD adduct that tightly inhibits InhA, the enoyl-acyl carrier protein reductase in Mycobacterium tuberculosis.

Proteins
Caspase-1 (CASP1, P29466); Importin subunit beta-1 (KPNB1, Q14974); Toll-like receptor 2 (TLR2, O60603); Hepatocyte growth factor-regulated tyrosine kinase substrate (HGS, O14964); Dual specificity protein phosphatase 16 (DUSP16, Q9BY84); Nitric oxide synthase, inducible (NOS2, P35228); Catalase (CAT, P04040); Phosphate-binding protein pstS; Catalase-peroxidase; Enoyl-[acyl-carrier-protein] reductase [NADH]; Reductase; Transcriptional regulator; Nitric oxide synthase

Genes in the diagram
pstS1, MRC1, ptpA, katG, inhA, sapM, secA2, eccE3, eccD3, eccC3, eccB3, ahpC, KPNA1, eccB5, eccC5, eccD5, eccE5, aldR, esxA, esxG, esxH

Compounds and other labels in the diagram
1-Phosphatidyl-D-myo-inositol; Acetyl-CoA; Activation; Alcohol; Coenzyme A; Cumene hydroperoxide; Cuminyl alcohol; Hydrogen Ion; Hydrogen phosphate; Inhibition; Isoniazid; Macrophage; Nitric oxide; Oxygen; PIP(18:0/18:3(9Z,12Z,15Z)); Protein; transcriptional regulator; Water

References
PMID 15608701, PMID 23436998, PMID 21349098, PMID 39593272, PMID 11441107, PMID 16880211, PMID 19362712, PMID 9407053, PMID 9630564, PMID 10861283, PMID 14586399, PMID 11489891, PMID 11214970, PMID 7558036, PMID 7692964, PMID 7682706, PMID 7615630, PMID 7627554

Pathway: Isoniazid Action Pathway (SMP0718080)